A biotransformation pathway from the EAWAG-BBD package
Phthalic acid diesters, also called phthalates, are used industrially in the production of a variety of household and consumer goods including plastic polymers, lubricating oils, and carriers for perfumes in cosmetics. Because of their widespread use, phthalates have become one of the most abundant industrial pollutants in the environment. Several phthalates are classified as toxic chemicals in the EPA`s Toxics Release Inventory Program. Phthalic acid (phthalate) is used industrially as a plasticizer. Terephthalate is used in the synthesis of polyethylene terephthalate (abbreviated PET or PETE), a plastic polymer with many commercial uses including the production of plastic beverage bottles. Phthalates in the environment show a moderate resistance to bacterial degradation, but are easily degraded in the laboratory. Pseudomonas cepacia, Mycobacterium vanbaalenii PYR-1, and Arthrobacter keyseri 12B all convert phthalate to a cis-dihydrodiol. Ps. cepacia produces the 4,5-dihydrodiol ([http://www.ncbi.nlm.nih.gov/pubmed/2841671|Ballou & Batie, 1988]), and M. vanbaalenii PYR-1 ([http://www.ncbi.nlm.nih.gov/pubmed/17085566|Kim et al., 2007]) and A. keyseri 12B ([http://www.ncbi.nlm.nih.gov/pubmed/11371533|Eaton, 2001]) produce the 2,3-dihydrodiol. These are transformed into the respective dihydroxy compounds, both of which can be decarboxylated to 3,4-dihydroxybenzoate (protocatechuate). Comanonas testosteroni strains can convert terephthalate ([http://www.ncbi.nlm.nih.gov/pubmed/8565920|Wang et al., 1995]) and 4-hydroxyphthalate ([http://www.ncbi.nlm.nih.gov/pubmed/29563|Nakazawa & Hayashi, 1978]) to protocatechuate. A Micrococcus sp. strain can decarboxylate 3,4-dihydroxyphthalate to 2,3-dihydroxybenzoate ([http://www.ncbi.nlm.nih.gov/pubmed/7125802|Eaton & Ribbons, 1982]). Rhodococcus jostii RHA1 is able to use monoalkyl esters including methyl, butyl, hexyl and 2-ethylhexyl phthalates as its sole carbon and energy source. Suspensions of cells grown on phthalate could degrade dimethyl, diethyl, dipropyl, dibutyl, dihexyl and di-(2-ethylhexyl) phthalates. The major metabolites of the dialkyl esters are corresponding monoalkyl esters and phthalate. Demethylation of the alkyl side chains was also observed as a concurrent minor process. The degradation of dibutyl phthalate is provided here as an example and other phthalate esters follow similar pathways ([http://www.ncbi.nlm.nih.gov/pubmed/20038686|Hirofumi et al., 2010]). The biodegradation of dimethylisophthalate ester, another model phthalate ester, is found elsewhere.

Transformation steps:
1. Dibutyl phthalate (CCCCOC(=O)C1=C(C=CC=C1)C(=O)OCCCC) => tert-Butyl alcohol (CC(C)(C)O)
2. Monobutyl phthalate (CCCCOC(=O)C1=C(C=CC=C1)C(=O)[O-]) => tert-Butyl alcohol (CC(C)(C)O)
3. Phthalate (C1=CC(=C(C=C1)C(=O)[O-])C(=O)[O-]) => Phthalate-4,5-cis-dihydrodiol (C1=C(C(=C[C@H]([C@H]1O)O)C(=O)[O-])C(=O)[O-])
4. Phthalate (C1=CC(=C(C=C1)C(=O)[O-])C(=O)[O-]) => Phthalate 3,4-cis-dihydrodiol (C1=CC(C(C(=C1C(=O)[O-])C(=O)[O-])O)O)
5. 4-Hydroxyphthalate (C1=C(C=C(C(=C1)C(=O)[O-])C(=O)[O-])O) => 3-Hydroxybenzoate (C1=CC(=CC(=C1)C(=O)[O-])O); rule bt0349-3022 SMIRKS [#8:5]([H])-[c:6]1[c:7][c:8](-[#6:9](-[#8-:10])=[O:11])[c:1]([c:12][c:13]1-[#1,#8:14]([H]))-[#6](-[#8-])=O>>[#8:5]([H])-[c:6]1[c:7][c:8]([c:1][c:12][c:13]1-[#1,#8:14]([H]))-[#6:9](-[#8-:10])=[O:11]
6. Terephthalate (C1=C(C=CC(=C1)C(=O)[O-])C(=O)[O-]) => Benzoate (C1=CC=C(C=C1)C(=O)[O-]); rule bt0051-3151 SMIRKS [O-]-[C](=O)-[c;!$(c1(C(=O)[O-])ccccn1)!$(c1(C(=O)[O-])cccnc1):1](:[#6,#7,#8,#16;a:5]):[c:6]>>[#6,#7,#8,#16;a:5]:[c:1]:[c:6]
7. Terephthalate (C1=C(C=CC(=C1)C(=O)[O-])C(=O)[O-]) => Terephthalate-1,2-cis-dihydrodiol (C1=C[C@@]([C@H](C=C1C(=O)[O-])O)(C(=O)[O-])O)
8. Phthalate-4,5-cis-dihydrodiol (C1=C(C(=C[C@H]([C@H]1O)O)C(=O)[O-])C(=O)[O-]) => 4,5-Dihydroxyphthalate (C1=C(C(=CC(=C1C(=O)[O-])C(=O)[O-])O)O); rule bt0255-2690.4 SMIRKS [#6:9]:[#6:10]@-[C:6]([H])([#8:2][H:11])[C:5]([H])(@-[#6:7]:[#6:8])[#8:1][H:12]>>[H:12][#8:1]-[#6:5](-[#6:7]:[#6:8])=[#6:6](-[#8:2][H:11])-[#6:10]:[#6:9]
9. Phthalate 3,4-cis-dihydrodiol (C1=CC(C(C(=C1C(=O)[O-])C(=O)[O-])O)O) => 3,4-Dihydroxyphthalate (C1=C(C(=C(C(=C1)O)O)C(=O)[O-])C(=O)[O-]); rule bt0255-2690.4 SMIRKS [#6:9]:[#6:10]@-[C:6]([H])([#8:2][H:11])[C:5]([H])(@-[#6:7]:[#6:8])[#8:1][H:12]>>[H:12][#8:1]-[#6:5](-[#6:7]:[#6:8])=[#6:6](-[#8:2][H:11])-[#6:10]:[#6:9]
10. 3-Hydroxybenzoate (C1=CC(=CC(=C1)C(=O)[O-])O) => 3,4-Dihydroxybenzoate (C1=C(C=C(C(=C1)O)O)C(=O)[O-]); rule bt0014-4215 SMIRKS [H][c:1]1[c:8][#6,#7;a:7][c:6][c:5][c:4]1-[#8;!$([O;H1]c1cccc([O;H1])c1):9][H]>>[#8:9]([H])-[c:4]1[c:5][c:6][#6,#7;a:7][c:8][c:1]1-[#8]([H])
11. Terephthalate-1,2-cis-dihydrodiol (C1=C[C@@]([C@H](C=C1C(=O)[O-])O)(C(=O)[O-])O) => 3,4-Dihydroxybenzoate (C1=C(C=C(C(=C1)O)O)C(=O)[O-]); rule bt0056-2685 SMIRKS [H][#8:10][C@@:2]1([H])[#6:3]=,:[#6:4]-,:[#6:5]=,:[#6:6][C@:1]1([#8:11][H])[#6](-[#8-])=O>>[H][#8:10]-[#6:2]-1=[#6:1](-[#8:11][H])-[#6:6]=[#6:5]-[#6:4]=[#6:3]-1
12. 4,5-Dihydroxyphthalate (C1=C(C(=CC(=C1C(=O)[O-])C(=O)[O-])O)O) => 3,4-Dihydroxybenzoate (C1=C(C=C(C(=C1)O)O)C(=O)[O-]); rule bt0349-3022 SMIRKS [#8:5]([H])-[c:6]1[c:7][c:8](-[#6:9](-[#8-:10])=[O:11])[c:1]([c:12][c:13]1-[#1,#8:14]([H]))-[#6](-[#8-])=O>>[#8:5]([H])-[c:6]1[c:7][c:8]([c:1][c:12][c:13]1-[#1,#8:14]([H]))-[#6:9](-[#8-:10])=[O:11]
13. 3,4-Dihydroxyphthalate (C1=C(C(=C(C(=C1)O)O)C(=O)[O-])C(=O)[O-]) => 2,3-Dihydroxybenzoate (C1=CC(=C(C(=C1)C(=O)[O-])O)O); rule bt0349-3022 SMIRKS [#8:5]([H])-[c:6]1[c:7][c:8](-[#6:9](-[#8-:10])=[O:11])[c:1]([c:12][c:13]1-[#1,#8:14]([H]))-[#6](-[#8-])=O>>[#8:5]([H])-[c:6]1[c:7][c:8]([c:1][c:12][c:13]1-[#1,#8:14]([H]))-[#6:9](-[#8-:10])=[O:11]
14. 3,4-Dihydroxyphthalate (C1=C(C(=C(C(=C1)O)O)C(=O)[O-])C(=O)[O-]) => 3,4-Dihydroxybenzoate (C1=C(C=C(C(=C1)O)O)C(=O)[O-]); rule bt0349-3023 SMIRKS [#8:14]([H])-[c:8]1[c:7][c:6][c:5](-[#6:10](-[#8-:12])=[O:11])[c:1](-[#6](-[#8-])=O)[c:9]1-[#8:13]([H])>>[#8:14]([H])-[c:8]1[c:7][c:6][c:5]([c:1][c:9]1-[#8:13]([H]))-[#6:10](-[#8-:12])=[O:11]

Pathway: Phthalate Family (enviPath, EAWAG-BBD).